Organism: Homo sapiens

Regulation collected from pathway and interaction resources:
- RXRA (Retinoic acid receptor RXR-alpha) activates [this gene product] [HINT, HPRD, Lit-BM-17, SIGNOR, SPIKE, SignaLink3; PMID 19422879, 1331778, 15604093, 11117530, 1314167, 10976919, 16189514, 10845098, 23331499]
- RXRB (Retinoic acid receptor RXR-beta) activates [this gene product] [HPRD, SIGNOR, SPIKE, SignaLink3; PMID 1331778, 10976919, 16189514, 10721822, 23331499]
- NR2F2 (COUP transcription factor 2) activates [this gene product] [SPIKE, SignaLink3; PMID 7479078, 23331499, 7750494]
- CCNH+CDK7+MNAT1 complex activates [this gene product] [SPIKE; PMID 17952069, 20725631]
- CDK7 (Cyclin-dependent kinase 7) acts on [this gene product] [HPRD, PhosphoPoint, SPIKE; PMID 15249124, 16189514]
- NR0B2 (Nuclear receptor subfamily 0 group B member 2) activates [this gene product] [SignaLink3; PMID 11368516, 23331499]
- RARA (Retinoic acid receptor alpha) activates [this gene product] [SIGNOR, SignaLink3; PMID 15650024, 23331499]
- RARB (Retinoic acid receptor beta) activates [this gene product] [SIGNOR, SignaLink3; PMID 15650024, 23331499]
- RARG (Retinoic acid receptor gamma) activates [this gene product] [SIGNOR, SignaLink3; PMID 15650024, 23331499]
- RXRG (Retinoic acid receptor RXR-gamma) activates [this gene product] [HPRD, SignaLink3; PMID 8127707, 23331499]
- AKT1 (RAC-alpha serine/threonine-protein kinase) activates [this gene product] [NetworKIN, Wang; PMID 17570479]
- CSNK2A1 (Casein kinase II subunit alpha) acts on [this gene product] [phosphoELM; PMID 7739517]
- TRIM24 (Transcription intermediary factor 1-alpha) acts on [this gene product] [HPRD, PhosphoPoint; PMID 9115274]
- TRIP11 (Thyroid receptor-interacting protein 11) activates [this gene product] [SIGNOR; PMID 9256431]
- Signalling regulators without a cited paper, each acts on [this gene product]: DIO3+TG [CellChatDB, CellPhoneDB]
- AR (Androgen receptor) induces transcription of [this gene product] [DoRothEA-A, DoRothEA-reviews, HTRIdb, DoRothEA confidence A; PMID 17721441, 20610535]
- ESRRA (Steroid hormone receptor ERR1) induces transcription of [this gene product] [ExTRI, GEREDB, NTNU.Curated; PMID 9824153]
- FOXP3 (Forkhead box protein P3) regulates transcription of [this gene product] [HTRIdb; PMID 20554955]
- MED1 (Mediator of RNA polymerase II transcription subunit 1) induces transcription of [this gene product] [GOA; PMID 16314496]
- NR0B2 (Nuclear receptor subfamily 0 group B member 2) represses transcription of [this gene product] [SIGNOR; PMID 11368516]
- Binding partners, no direction known: ATP2A1 [KEGG]; BMP4 [KEGG]; CEP76 [HuRI, IntAct; PMID 21516116, 32296183]; COPS2 [HINT, HPRD, Lit-BM-17, MPPI, SPIKE; PMID 10207062, 10877839, 16189514]; FUS [HPRD, SPIKE; PMID 9440806, 16713569]; GRIP1 [HINT, Lit-BM-17; PMID 10379889, 9849963]; ITGB3BP [HINT, Lit-BM-17; PMID 10490654, 11713274]; MED1 [HINT, HPRD, InnateDB, Lit-BM-17, SPIKE; PMID 10037764, 10733574, 10891484, 16799563, 18391015, 21868449, 9653119, 11117530]; MED21 [HPRD, Lit-BM-17, SPIKE; PMID 15249124, 10198638, 16189514]; MEF2A [HPRD, SPIKE; PMID 12371907, 16189514]; NCOA1 [HINT, HPRD, LMPID, Lit-BM-17; PMID 10379889, 11435616, 15140878, 9804773, 9849963, 15249124, 11078741, 9192902, 9482670, 11117530]; NCOA6 [HINT, HPRD, Lit-BM-17, SPIKE; PMID 10567404, 10681503, 10866662, 11158331, 17145710]; NCOR1 [BioGRID, HINT, HPRD, Lit-BM-17; PMID 15131262, 17242407, 7566114, 9804773, 9849963, 15604093, 11889044]; NCOR2 [Cui2007, HINT, HPRD, Lit-BM-17, SPIKE, Wang; PMID 16219912, 7566127, 9415406, 17242407, 11259580]; NOTCH1 [KEGG]; NRIP1 [BioGRID, HINT; PMID 15130509, 10379889, 21868449, 9626662]; PLB1 [KEGG]; PLN [KEGG]; PML [HPRD, SPIKE; PMID 10610177, 16189514]; TDG [HPRD, SPIKE; PMID 12874288, 16189514]; WNT4 [KEGG]

Intercellular roles and location: intracellular, receptor
SIGNOR pathways: Oxytocin signaling
SignaLink pathways: Nuclear hormone receptor

Target: THRA
Identifier: P10827
Protein name: Thyroid hormone receptor alpha